L-lysine biosynthesis via AAA pathway in Aspergillus niger (strain ATCC MYA-4892 / CBS 513.88 / FGSC A1513)

Class: Amino-acid biosynthesis

Sub-pathway: L-alpha-aminoadipate from 2-oxoglutarate
Step 3 of 5: Homoaconitase, mitochondrial, gene lysA, UniProt Q58FL6, EC 4.2.1.36
  (2R,3S)-homoisocitrate = cis-homoaconitate + H2O [RHEA:15485]
  Cofactors: [4Fe-4S] cluster
  Location: Mitochondrion
